Curated chemical-gene interactions, Comparative Toxicogenomics Database
Organism: Mus musculus

The compound results in increased expression of mRNA:
- Acadm (PMID 33749747)

The compound results in decreased expression of mRNA:
- Il1b (PMID 7695923)

The compound results in decreased activity of protein:
- Xdh (PMID 20142047)

Interactions in context:
- [1-Naphthylisothiocyanate co-treated with the compound] results in increased expression of ABCB11 mRNA (PMID 33749747)
- the compound inhibits the reaction [[Oxonic Acid analog co-treated with Hypoxanthine] results in decreased expression of ABCG2 mRNA] (PMID 34687833)
- the compound inhibits the reaction [[Oxonic Acid analog co-treated with Hypoxanthine] results in decreased expression of ABCG2 protein] (PMID 34687833)
- the compound inhibits the reaction [potassium oxonate results in increased expression of ABCG2 protein] (PMID 22865646)
- the compound inhibits the reaction [1-Naphthylisothiocyanate results in decreased expression of ACADM mRNA] (PMID 33749747)
- the compound inhibits the reaction [1-Naphthylisothiocyanate results in decreased expression of ACOX1 mRNA] (PMID 33749747)
- the compound inhibits the reaction [1-Naphthylisothiocyanate results in decreased expression of CPT2 mRNA] (PMID 33749747)
- [1-Naphthylisothiocyanate co-treated with the compound] results in increased expression of CYP3A11 mRNA (PMID 33749747)
- the compound inhibits the reaction [1-Naphthylisothiocyanate results in decreased expression of CYP4A14 mRNA] (PMID 33749747)
- [1-Naphthylisothiocyanate co-treated with the compound] results in decreased expression of CYP7A1 mRNA (PMID 33749747)
- [1-Naphthylisothiocyanate co-treated with the compound] results in decreased expression of CYP8B1 mRNA (PMID 33749747)
- the compound inhibits the reaction [[Hypoxanthine co-treated with potassium oxonate] results in increased expression of FN1 mRNA] (PMID 39222901)
- [1-Naphthylisothiocyanate co-treated with the compound] results in increased expression of GPX2 mRNA (PMID 33749747)
- [1-Naphthylisothiocyanate co-treated with the compound] results in increased expression of GSTA1 mRNA (PMID 33749747)
- [1-Naphthylisothiocyanate co-treated with the compound] results in increased expression of GSTM3 mRNA (PMID 33749747)
- the compound inhibits the reaction [1-Naphthylisothiocyanate results in decreased expression of HADHA mRNA] (PMID 33749747)
- [1-Naphthylisothiocyanate co-treated with the compound] results in increased expression of IL1B mRNA (PMID 33749747)
- the compound inhibits the reaction [1-Naphthylisothiocyanate results in increased expression of IL6 mRNA] (PMID 33749747)
- the compound inhibits the reaction [1-Naphthylisothiocyanate results in increased expression of IL6 protein] (PMID 33749747)
- the compound inhibits the reaction [Lipopolysaccharides promotes the reaction [NFAT5 protein binds to IL6 promoter]] (PMID 23867654)
- the compound inhibits the reaction [Lipopolysaccharides results in increased expression of NFAT5 mRNA] (PMID 23867654)
- the compound promotes the reaction [[Hypoxanthine co-treated with potassium oxonate] results in increased expression of NLRP3 protein] (PMID 39222901)
- [1-Naphthylisothiocyanate co-treated with the compound] results in increased expression of NOS2 mRNA (PMID 33749747)
- [1-Naphthylisothiocyanate co-treated with the compound] results in increased expression of NQO1 mRNA (PMID 33749747)
- [1-Naphthylisothiocyanate co-treated with the compound] results in increased expression of NR0B2 mRNA (PMID 33749747)
- the compound inhibits the reaction [1-Naphthylisothiocyanate results in decreased expression of PPARA protein] (PMID 33749747)
- the compound inhibits the reaction [1-Naphthylisothiocyanate results in decreased expression of SLC10A1 mRNA] (PMID 33749747)
- the compound inhibits the reaction [[Oxonic Acid analog co-treated with Hypoxanthine] results in decreased expression of SLC17A1 mRNA] (PMID 34687833)
- the compound inhibits the reaction [[Oxonic Acid analog co-treated with Hypoxanthine] results in decreased expression of SLC17A1 protein] (PMID 34687833)
- the compound inhibits the reaction [potassium oxonate results in decreased expression of SLC22A1 mRNA] (PMID 21909718)
- the compound inhibits the reaction [potassium oxonate results in decreased expression of SLC22A1 protein] (PMID 21909718, 22865646)
- the compound inhibits the reaction [[Oxonic Acid analog co-treated with Hypoxanthine] results in increased expression of SLC22A12 mRNA] (PMID 34687833)
- the compound inhibits the reaction [[Oxonic Acid analog co-treated with Hypoxanthine] results in increased expression of SLC22A12 protein] (PMID 34687833)
- the compound inhibits the reaction [potassium oxonate results in increased expression of SLC22A12 protein] (PMID 21909718, 22865646)
- the compound promotes the reaction [[Hypoxanthine co-treated with potassium oxonate] results in increased expression of SLC22A12 protein] (PMID 39222901)
- the compound inhibits the reaction [potassium oxonate results in decreased expression of SLC22A2 mRNA] (PMID 21909718)
- the compound inhibits the reaction [potassium oxonate results in decreased expression of SLC22A2 protein] (PMID 21909718, 22865646)
- the compound inhibits the reaction [potassium oxonate results in decreased expression of SLC22A4 mRNA] (PMID 21909718)
- the compound inhibits the reaction [potassium oxonate results in decreased expression of SLC22A4 protein] (PMID 21909718, 22865646)
- the compound inhibits the reaction [potassium oxonate results in decreased expression of SLC22A5 mRNA] (PMID 21909718)
- the compound inhibits the reaction [potassium oxonate results in decreased expression of SLC22A5 protein] (PMID 21909718, 22865646)
- the compound inhibits the reaction [[Oxonic Acid analog co-treated with Hypoxanthine] results in decreased expression of SLC22A6 mRNA] (PMID 34687833)
- the compound inhibits the reaction [[Oxonic Acid analog co-treated with Hypoxanthine] results in decreased expression of SLC22A6 protein] (PMID 34687833)
- the compound inhibits the reaction [potassium oxonate results in decreased expression of SLC22A6 protein] (PMID 21909718, 22865646)
- SLC22A7 protein results in increased uptake of the compound (PMID 12065749)
- SLC22A8 protein results in increased transport of the compound (PMID 15100168)
- [1-Naphthylisothiocyanate co-treated with the compound] results in increased expression of SLC51B mRNA (PMID 33749747)
- the compound inhibits the reaction [Lipopolysaccharides inhibits the reaction [Sodium Chloride results in increased expression of SLC5A3 mRNA]] (PMID 23867654)
- [1-Naphthylisothiocyanate co-treated with the compound] results in decreased expression of SLCO1B2 mRNA (PMID 33749747)
- [1-Naphthylisothiocyanate co-treated with the compound] results in increased expression of TNF mRNA (PMID 33749747)
- [1-Naphthylisothiocyanate co-treated with the compound] results in increased expression of TNF protein (PMID 33749747)
- TNF protein results in increased chemical synthesis of the compound (PMID 7695923)
- the compound inhibits the reaction [potassium oxonate affects the expression of UMOD protein] (PMID 21909718)
- the compound inhibits the reaction [potassium oxonate results in increased expression of UMOD mRNA] (PMID 21909718)
- [1-Naphthylisothiocyanate co-treated with the compound] results in increased expression of XDH mRNA (PMID 33749747)
- the compound inhibits the reaction [[Biological Products co-treated with potassium oxonate] results in increased activity of XDH protein] (PMID 34044073)
- the compound inhibits the reaction [[Oxonic Acid analog co-treated with Hypoxanthine] results in increased activity of XDH protein] (PMID 34687833)
- the compound inhibits the reaction [Tetradecanoylphorbol Acetate results in increased activity of XDH protein] (PMID 3677084)

Effects on cell and tissue processes:
- the compound promotes the reaction [[Hypoxanthine co-treated with potassium oxonate] results in increased collagen fibril organization], in Kidney (PMID 39222901)
- the compound inhibits the reaction [[Biological Products co-treated with potassium oxonate] results in decreased creatinine metabolic process], in Serum (PMID 34044073)
- the compound inhibits the reaction [[[Biological Products co-treated with potassium oxonate] results in decreased creatinine metabolic process] which results in increased abundance of Creatinine], in Serum (PMID 34044073)
- the compound inhibits the reaction [potassium oxonate affects creatinine metabolic process], in Serum (PMID 21909718)
- the compound inhibits the reaction [potassium oxonate results in decreased creatinine metabolic process], in Serum (PMID 22865646)
- the compound inhibits the reaction [[Oxonic Acid analog co-treated with Hypoxanthine] results in increased leukocyte migration involved in inflammatory response], in Kidney (PMID 34687833)
- the compound inhibits the reaction [[Biological Products co-treated with potassium oxonate] results in increased lipid oxidation], in Kidney (PMID 34044073)
- the compound inhibits the reaction [[[Biological Products co-treated with potassium oxonate] results in increased lipid oxidation] which results in increased abundance of Malondialdehyde], in Kidney (PMID 34044073)
- the compound inhibits the reaction [[Biological Products co-treated with potassium oxonate] results in increased negative regulation of superoxide dismutase activity], in Kidney (PMID 34044073)
- the compound promotes the reaction [[Biological Products co-treated with potassium oxonate] results in increased positive regulation of cellular extravasation], in Kidney, Leukocytes (PMID 34044073)
- the compound inhibits the reaction [1-Naphthylisothiocyanate results in increased positive regulation of necrotic cell death], in Liver (PMID 33749747)
- the compound inhibits the reaction [[Biological Products co-treated with potassium oxonate] results in increased positive regulation of organ growth], in Kidney (PMID 34044073)
- the compound inhibits the reaction [Azathioprine results in increased reactive oxygen species metabolic process], in Plasma (PMID 24184165)
- the compound inhibits the reaction [potassium oxonate results in increased urate biosynthetic process], in Serum (PMID 21909718)
- the compound results in decreased urate biosynthetic process, in Serum (PMID 21909718)
- the compound inhibits the reaction [potassium oxonate results in decreased urate catabolic process], in Serum (PMID 22865646)
- the compound inhibits the reaction [[Biological Products co-treated with potassium oxonate] results in decreased urate metabolic process], in Serum (PMID 34044073)
- the compound inhibits the reaction [[Biological Products co-treated with potassium oxonate] results in decreased urate metabolic process], in Kidney Medulla (PMID 34044073)
- the compound inhibits the reaction [[[Biological Products co-treated with potassium oxonate] results in decreased urate metabolic process] which results in increased abundance of Urea], in Serum (PMID 34044073)
- the compound inhibits the reaction [[[Biological Products co-treated with potassium oxonate] results in decreased urate metabolic process] which results in increased abundance of Uric Acid], in Serum (PMID 34044073)
- the compound inhibits the reaction [[[Biological Products co-treated with potassium oxonate] results in decreased urate metabolic process] which results in increased abundance of Uric Acid], in Kidney Medulla (PMID 34044073)
- the compound inhibits the reaction [[[Hypoxanthine co-treated with potassium oxonate] affects urate metabolic process] which results in increased abundance of Uric Acid], in Urine (PMID 39222901)
- the compound inhibits the reaction [[[Hypoxanthine co-treated with potassium oxonate] affects urate metabolic process] which results in increased abundance of Uric Acid], in Serum (PMID 39222901)
- the compound inhibits the reaction [[[Oxonic Acid analog co-treated with Hypoxanthine] affects urate metabolic process] which results in increased abundance of Uric Acid], in Serum (PMID 34687833)
- the compound inhibits the reaction [potassium oxonate results in decreased urate metabolic process], in Serum (PMID 22865646)
- the compound inhibits the reaction [[Hypoxanthine co-treated with potassium oxonate] results in increased xanthine dehydrogenase activity], in Urine (PMID 39222901)

Compound: Allopurinol (MeSH D000493)
